Reaction: 2,5-Diphenyl-3-(1-naphthyl)tetrazolium [side 1] = 2,5-Diphenyl-3-(1-naphthyl)tetrazolium [side 2]
Mass and charge balanced. Transport between compartments.
Compounds:
- 2,5-Diphenyl-3-(1-naphthyl)tetrazolium (MNXM468772; seedM:cpd30641)

The same reaction in each source database:
- ModelSEED: 2,5-Diphenyl-3-(1-naphthyl)tetrazolium [inside] = 2,5-Diphenyl-3-(1-naphthyl)tetrazolium [outside]

Names: TrnRxn_cpd30641

Source identifiers: ModelSEED rxn39113
MetaNetX MNXR182721
